Reaction: S-adenosyl-L-homocysteine + H(+) + a methylated secondary amine = S-adenosyl-L-methionine + a secondary amine
Mass and charge balanced.
Compounds:
- S-adenosyl-L-homocysteine (MNXM1102167; chebi:57856), C14H20N6O5S, charge 0, SMILES NC1=NC=NC2=C1N=CN2[C@@H]1O[C@H](CSCC[C@H]([NH3+])C(=O)[O-])[C@@H](O)[C@H]1O
- H(+) (MNXM1; mnx:PROTON), H, charge 1, SMILES [H+]
- a methylated secondary amine (MNXM742138; chebi:137984), CH4N*2, charge 1, SMILES [*][NH+]([*])C
- S-adenosyl-L-methionine (MNXM1363767; chebi:59789), C15H23N6O5S, charge 1, SMILES C[S+](CC[C@H]([NH3+])C(=O)[O-])C[C@H]1O[C@@H](N2C=NC3=C2N=CN=C3N)[C@H](O)[C@@H]1O
- a secondary amine (MNXM736015; chebi:137419), H2N*2, charge 1, SMILES [*][NH2+][*]

The same reaction in each source database:
- Rhea: a secondary amine + S-adenosyl-L-methionine = a methylated secondary amine + S-adenosyl-L-homocysteine + H(+)

Names: amine N-methyltransferase
EC numbers: 2.1.1.49 (amine N-methyltransferase)
Source identifiers: Rhea 53924
MetaNetX MNXR170168
